Caption: Model for CK2α3β3 Regulation of the Exit of .Under high Pi, phosphorylated CK2β3 interacts with CK2α3. This forms an active holoenzyme that phosphorylates , thereby inhibiting the interaction between and PHF1, resulting in retention of . Under low Pi, CK2β3 is dephosphorylated and degraded. PHF1 interacts with nonphosphorylated , facilitating trafficking of through the and promoting its subsequent accumulation at the . The thickness of the arrows represents the intensity of the effects under different conditions. The pathway indicated by the dashed lines requires more evidence. See text for more details. ERAD, -associated protein degradation; TGN, trans-Golgi network.
Paper: The Rice CK2 Kinase Regulates Trafficking of Phosphate Transporters in Response to Phosphate Levels. Jieyu Chen, et al. Plant Cell. 2015 Mar;27(3):711-723. PMC4558666, F8
Pathway figure: Model for CK2A3B3 Regulation of the  Exit of .Under high Pi, phosphorylated CK2B3 interacts with CK2A3
